SAP130: pathway-derived functional interactions
Reactome functional interaction network. Organism: Homo sapiens.

- SAP130 acts on [catalysis] H3-3A, H3C1, H3C15, H4C1.
- SAP130 is acted on by [expression control] CTCF, FOXA1, FOXA2, USF1.
- SAP130 is functionally linked, without direction, to [same complex, shared input] BAZ2A, DNMT1, DNMT3B, HDAC1, HDAC2, SMARCA5.
- SAP130 is functionally linked, without direction, to [same complex] ARID4B, ATXN7, ATXN7L3, ENY2, KAT2A, SAP18, SAP30, SAP30BP, SAP30L, SGF29, SIN3A, SUDS3, SUPT20H, SUPT3H, SUPT7L, TADA1, TADA2B, TADA3, TAF10, TAF12, TAF5L, TAF6L, TAF9, TRRAP, USP22.
- SAP130 is functionally linked, without direction, to [shared input] TTF1.